Caption: . Proposed Reaction Pathway.
Paper: Synthesis of Nβ-Protected Amino Sulfenyl Methyl Formamides and Sulfonyl Methyl Formamides: A Simple Protocol. Chinthaginjala Srinivasulu, et al. ACS Omega. 2021 Feb 23;6(7):4680-4686. PMC7905828, S3
Pathway figure: Synthesis of NBeta-Protected Amino Sulfenyl Methyl Formamides and Sulfonyl Methyl Formamides: A Simple Protocol
